Ortholog: CRISPR-associated protein Cst2
KEGG ortholog K19075
Symbol: cst2, cas7
